Proposed signaling pathway of Huh7 cells treated with BBP (see the text for details)
Benzyl butyl phthalate induces migration, invasion, and angiogenesis of Huh7 hepatocellular carcinoma cells through nongenomic AhR/G-protein signaling. Cheng-Fang Tsai, et al. BMC Cancer. 2014;14:556. PMC4131049, F7

Candidate Homo sapiens genes, from OCR of the figure and alias matching: MAPK3, PIK3R3, PIK3CD, PIK3R6, MAPK1, TM2D1, VEGFA, VEGFC, EIF2AK3, PIK3R5, PIK3CA, PIK3CB, PGF, PIK3CG, AHR, AKT1, VEGFB, NFKB1, VEGFD, AKT3, PIK3R4, AKT2
